A drug

Properties
Component: Sodium citrate hydrate, Citric acid hydrate, Glucose

Efficacy
Blood preservation

Name of this drug: Sodium citrate hydrate, citric acid hydrate and glucose
KEGG drug D04978
Also called: Acid -Citrate -Dextrose solution; ACD-A solution; ACD-A (TN)

Classification
Therapeutic category of drugs in Japan > 3  Agents affecting metabolism > 33  Blood and body fluid agents > 333  Anticoagulants > 3339  Others

Comment
Therapeutic category: 3339
Product: D04978<JP>
Product (mixture): D08744<JP>

Cross-references
PubChem: 17398242
